MIC27 (SGD:S000005044)
Organism: Saccharomyces cerevisiae S288C
Type: Gene Ontology causal activity model

Annotated activities:
- MIC27 has no recorded molecular function [no data found: GO_REF:0000015]
- MIC27 acts causally upstream of or within positive regulation of protein oligomerization (primary input MIC10) [mutant phenotype: PMID 29733859]
- MIC27 acts in cristae formation [mutant phenotype: PMID 21987634]
- MIC27 acts in protein-containing complex organization (input MIC10) [mutant phenotype: PMID 26968360]
Other statements:
- MIC27 (located in mitochondrial crista junction) [direct assay: PMID 22009199]
- MIC27 (located in mitochondrion) [high throughput direct assay: PMID 14562095]
- MIC27 (part of MICOS complex) [direct assay: PMID 21987634]